MNXR191283: menth-8-en-2-ol:NAD+ oxidoreductase

Reaction: NADH + (1R,4R)-dihydrocarvone + H(+) = (1R,2R,4R)-dihydrocarveol + NAD(+)
Mass and charge balanced.
EC numbers: 1.1.1.296 (dihydrocarveol dehydrogenase)

The same reaction in each source database:
- KEGG R06376 (menth-8-en-2-ol:NAD+ oxidoreductase): (1R,2R,4R)-Dihydrocarveol + NAD+ <=> (1R,4R)-Dihydrocarvone + NADH + H+
- MetaCyc RXN-9424: (-)-dihydrocarveol + NAD+ => (+)-dihydrocarvone + NADH + H+
- Rhea 32391: (1R,2R,4R)-dihydrocarveol + NAD(+) = (1R,4R)-dihydrocarvone + NADH + H(+)
- ModelSEED rxn39694 (menth-8-en-2-ol:NAD+ oxidoreductase): NAD + (1R,2R,4R)-Dihydrocarveol = NADH + H+ + (1R,4R)-Dihydrocarvone
